Zur regulon
Jannaschia sp. CCS1, RegPrecise 3

Biological process: Zinc homeostasis
Effector: Zinc ion, (Zn2+)
Regulator family: FUR
Regulator locus tag: Jann_0313
Regulog: Zur - Rhodobacterales
Regulator type: Transcription factor
Regulation mode: repressor
Size: 4 genes in 2 operons
Method: comparative genomics reconstruction; positions are relative to the first gene's start codon

Regulated operons:
- znuA. Site: GTCATGTTATTTCATATCAGTTA at -61 (score 5.4). Genes: znuA (Jann_0312): Zinc ABC transporter, periplasmic-binding protein ZnuA.
- zur-znuC-znuB. Site: TAACTGATATGAAATAACATGAC at -18 (score 5.2). Genes: zur (Jann_0313): Zinc uptake regulation protein Zur; znuC (Jann_0314): Zinc ABC transporter, ATP-binding protein ZnuC; znuB (Jann_0315): Zinc ABC transporter, inner membrane permease protein ZnuB.
